SB 203580 (part 2 of 2)
Rattus norvegicus, Comparative Toxicogenomics Database, MeSH C093642

- [pyrazolanthrone co-treated with SB 203580 co-treated with 2-(2-amino-3-methoxyphenyl)-4H-1-benzopyran-4-one] inhibits the reaction [Quercetin results in increased phosphorylation of MAPK1 protein] (PMID 26136938)
- SB 203580 inhibits the reaction [esculetin results in increased phosphorylation of MAPK1 protein] (PMID 21600278)
- SB 203580 inhibits the reaction [Quercetin results in increased phosphorylation of MAPK1 protein] (PMID 26136938)
- SB 203580 promotes the reaction [ferrous sulfate results in increased phosphorylation of MAPK1 protein] (PMID 17172471)
- SB 203580 promotes the reaction [Iron results in increased phosphorylation of MAPK1 protein] (PMID 17172471)
- SB 203580 inhibits the reaction [Acrolein results in increased phosphorylation of MAPK14 protein] (PMID 12487375)
- SB 203580 inhibits the reaction [Hydrogen Peroxide results in increased activity of MAPK14 protein] (PMID 8971075)
- [SB 203580 inhibits the reaction [Lipopolysaccharides co-treated with TNF protein]] which results in increased phosphorylation of MAPK14 protein (PMID 36049518)
- SB 203580 inhibits the reaction [[Methionine deficiency co-treated with Cysteine deficiency] results in increased activity of MAPK14 protein] (PMID 11709198)
- SB 203580 inhibits the reaction [osthol inhibits the reaction [Antineoplastic Agents, Immunological results in decreased phosphorylation of MAPK14 protein]] (PMID 37769856)
- SB 203580 inhibits the reaction [sodium arsenite results in increased activity of MAPK14 protein] (PMID 8971075)
- SB 203580 promotes the reaction [dibenzo(a,l)pyrene results in increased phosphorylation of MAPK14 protein] (PMID 16005925)
- [SB 203580 results in decreased activity of MAPK14 protein] which results in decreased susceptibility to Doxorubicin (PMID 15936597)
- [Oxaliplatin co-treated with SB 203580] results in decreased phosphorylation of MAPK3 protein (PMID 19428505)
- [pyrazolanthrone co-treated with SB 203580 co-treated with 2-(2-amino-3-methoxyphenyl)-4H-1-benzopyran-4-one] inhibits the reaction [Quercetin results in increased phosphorylation of MAPK3 protein] (PMID 26136938)
- SB 203580 inhibits the reaction [esculetin results in increased phosphorylation of MAPK3 protein] (PMID 21600278)
- SB 203580 inhibits the reaction [Quercetin results in increased phosphorylation of MAPK3 protein] (PMID 26136938)
- SB 203580 promotes the reaction [ferrous sulfate results in increased phosphorylation of MAPK3 protein] (PMID 17172471)
- SB 203580 promotes the reaction [Iron results in increased phosphorylation of MAPK3 protein] (PMID 17172471)
- SB 203580 promotes the reaction [Acrolein results in increased phosphorylation of MAPK8 protein] (PMID 12487375)
- SB 203580 inhibits the reaction [Cadmium Chloride results in increased phosphorylation of MAPKAPK2 protein] (PMID 9822662)
- SB 203580 inhibits the reaction [sodium arsenite results in increased activity of MAPKAPK2 protein] (PMID 9288946, 9877156)
- SB 203580 inhibits the reaction [cyanoginosin LR results in increased localization of MAPT protein] (PMID 22000993)
- SB 203580 inhibits the reaction [cyanoginosin LR results in increased phosphorylation of MAPT protein] (PMID 22000993)
- SB 203580 inhibits the reaction [gadolinium chloride results in increased expression of MMP13 mRNA] (PMID 12493575)
- SB 203580 inhibits the reaction [halofuginone results in increased expression of MMP13 mRNA] (PMID 16489207)
- SB 203580 inhibits the reaction [Coal Ash results in decreased expression of MMP9 mRNA] (PMID 17081114)
- SB 203580 inhibits the reaction [Doxorubicin results in increased activity of MMP9 protein] (PMID 16213474)
- SB 203580 inhibits the reaction [Doxorubicin results in increased expression of MMP9 mRNA] (PMID 16213474)
- SB 203580 inhibits the reaction [gadolinium chloride results in increased expression of MMP9 mRNA] (PMID 12493575)
- SB 203580 inhibits the reaction [Lipopolysaccharides results in increased activity of MMP9 protein] (PMID 16683234)
- SB 203580 inhibits the reaction [Lipopolysaccharides results in increased expression of and results in increased activity of MMP9 protein] (PMID 16683234)
- SB 203580 inhibits the reaction [T-2 Toxin results in increased expression of MMP9 mRNA] (PMID 29079362)
- SB 203580 promotes the reaction [U 0126 inhibits the reaction [Lipopolysaccharides results in increased activity of MMP9 protein]] (PMID 16683234)
- U 0126 promotes the reaction [SB 203580 inhibits the reaction [Lipopolysaccharides results in increased activity of MMP9 protein]] (PMID 16683234)
- SB 203580 inhibits the reaction [Resveratrol results in decreased activity of MPO protein] (PMID 21192278)
- SB 203580 inhibits the reaction [Tropisetron results in decreased activity of MPO protein] (PMID 23285267)
- SB 203580 inhibits the reaction [fenvalerate results in decreased phosphorylation of MTOR protein] (PMID 31734597)
- SB 203580 inhibits the reaction [osthol inhibits the reaction [Antineoplastic Agents, Immunological results in increased phosphorylation of MTOR protein]] (PMID 37769856)
- SB 203580 inhibits the reaction [aureusidin affects the localization of NFE2L2 protein] (PMID 31790703)
- SB 203580 inhibits the reaction [Chitosan analog inhibits the reaction [Doxorubicin affects the localization of NFE2L2 protein]] (PMID 30928397)
- SB 203580 inhibits the reaction [Curcumin affects the localization of NFE2L2 protein] (PMID 17640564)
- SB 203580 promotes the reaction [ferrous sulfate results in increased phosphorylation of NFKBIA protein] (PMID 17172471)
- SB 203580 promotes the reaction [Iron results in increased phosphorylation of NFKBIA protein] (PMID 17172471)
- SB 203580 inhibits the reaction [pentaacetyl geniposide results in increased expression of NGF mRNA] (PMID 17651887)
- SB 203580 inhibits the reaction [pentaacetyl geniposide results in increased expression of NGF protein] (PMID 17651887)
- SB 203580 inhibits the reaction [pentaacetyl geniposide results in increased expression of NGFR mRNA] (PMID 17651887)
- SB 203580 inhibits the reaction [pentaacetyl geniposide results in increased expression of NGFR protein] (PMID 17651887)
- SB 203580 inhibits the reaction [Acrolein results in increased expression of NLRP3 protein] (PMID 31639409)
- SB 203580 inhibits the reaction [[Antimony Potassium Tartrate results in increased abundance of Antimony] which results in increased expression of NOS2 mRNA] (PMID 34571074)
- SB 203580 inhibits the reaction [[Antimony Potassium Tartrate results in increased abundance of Antimony] which results in increased expression of NOS2 protein] (PMID 34571074)
- SB 203580 inhibits the reaction [cobaltous chloride results in increased expression of NOS2 protein] (PMID 23624824)
- SB 203580 inhibits the reaction [Particulate Matter results in increased expression of NOS2 mRNA] (PMID 31199065)
- SB 203580 inhibits the reaction [Lead results in increased expression of NOX1 mRNA] (PMID 25596430)
- SB 203580 inhibits the reaction [Mercuric Chloride results in increased expression of NOX1 mRNA] (PMID 23415682)
- SB 203580 inhibits the reaction [Lead results in increased expression of NOX4 mRNA] (PMID 25596430)
- SB 203580 inhibits the reaction [Phenylephrine results in increased expression of NPPA mRNA] (PMID 10727428)
- SB 203580 promotes the reaction [Sunitinib results in increased expression of NPPA mRNA] (PMID 24247421)
- SB 203580 inhibits the reaction [Lipopolysaccharides results in increased expression of NPPB protein] (PMID 22224641)
- SB 203580 inhibits the reaction [Buthionine Sulfoximine results in increased expression of PCK1 mRNA] (PMID 16960379)
- SB 203580 inhibits the reaction [Hydrogen Peroxide results in decreased expression of PLA2G4A mRNA] (PMID 15683734)
- SB 203580 inhibits the reaction [POMC protein modified form results in increased secretion of Corticosterone] (PMID 20837582)
- SB 203580 inhibits the reaction [Ethanol results in decreased expression of PPARG protein] (PMID 24412557)
- SB 203580 inhibits the reaction [cadmium sulfate results in increased expression of PTGS2 mRNA] (PMID 22767315)
- SB 203580 inhibits the reaction [cadmium sulfate results in increased expression of PTGS2 protein] (PMID 22767315)
- SB 203580 inhibits the reaction [epigallocatechin gallate results in increased expression of PTGS2 protein] (PMID 15210717)
- SB 203580 inhibits the reaction [lead acetate results in increased expression of PTGS2 protein] (PMID 22728154)
- SB 203580 inhibits the reaction [Lead results in increased expression of PTGS2 mRNA] (PMID 25596430)
- SB 203580 inhibits the reaction [manganese chloride results in increased expression of PTGS2 protein] (PMID 17084486)
- SB 203580 inhibits the reaction [Mercuric Chloride results in increased expression of PTGS2 mRNA] (PMID 23415682)
- SB 203580 inhibits the reaction [Serotonin results in increased expression of PTGS2 mRNA] (PMID 21262218)
- SB 203580 inhibits the reaction [Lipopolysaccharides results in increased expression of REG3G mRNA] (PMID 27798352)
- SB 203580 inhibits the reaction [Acrolein results in increased phosphorylation of RELA protein] (PMID 31639409)
- SB 203580 inhibits the reaction [Cyclosporine affects the localization of RELA protein] (PMID 25772258)
- SB 203580 inhibits the reaction [Lipopolysaccharides affects the localization of RELA protein] (PMID 20885979)
- SB 203580 inhibits the reaction [sodium arsenite results in increased phosphorylation of RELA protein] (PMID 19616567)
- SB 203580 inhibits the reaction [Phenylephrine results in increased phosphorylation of and results in increased activity of RPS6KA5 protein] (PMID 15522277)
- [pyrazolanthrone co-treated with SB 203580 co-treated with 2-(2-amino-3-methoxyphenyl)-4H-1-benzopyran-4-one] inhibits the reaction [Quercetin results in increased expression of RUNX2 mRNA] (PMID 26136938)
- SB 203580 inhibits the reaction [cobaltous chloride results in increased expression of RUNX2 mRNA] (PMID 31472278)
- [SB 203580 co-treated with 2-(2-amino-3-methoxyphenyl)-4H-1-benzopyran-4-one] inhibits the reaction [Paraquat results in increased phosphorylation of SMAD2 protein] (PMID 25873302)
- SB 203580 inhibits the reaction [Paraquat results in increased phosphorylation of SMAD2 protein] (PMID 25873302)
- SB 203580 inhibits the reaction [[Paraquat results in increased abundance of Reactive Oxygen Species] which results in increased expression of SOD2 mRNA] (PMID 24376630)
- SB 203580 inhibits the reaction [cobaltous chloride results in increased expression of SP7 mRNA] (PMID 31472278)
- SB 203580 inhibits the reaction [cobaltous chloride results in increased expression of SP7 protein] (PMID 31472278)
- SB 203580 inhibits the reaction [cobaltous chloride results in increased expression of SPP1 protein] (PMID 19356721)
- SB 203580 inhibits the reaction [fenvalerate results in decreased expression of SQSTM1 protein] (PMID 31734597)
- SB 203580 inhibits the reaction [osthol inhibits the reaction [Antineoplastic Agents, Immunological results in increased expression of SQSTM1 protein]] (PMID 37769856)
- SB 203580 inhibits the reaction [nickel sulfate results in decreased expression of STAR mRNA] (PMID 29567110)
- SB 203580 inhibits the reaction [nickel sulfate results in decreased expression of STAR protein] (PMID 29567110)
- SB 203580 inhibits the reaction [GR 73632 promotes the reaction [Capsaicin results in increased secretion of TAC1 protein]] (PMID 18809416)
- SB 203580 inhibits the reaction [lipopolysaccharide, Escherichia coli O111 B4 results in increased expression of TAC4 mRNA] (PMID 22384199)
- SB 203580 inhibits the reaction [[Calcitriol co-treated with TGFB1 protein] results in increased secretion of VEGFA protein] (PMID 16598785)
- SB 203580 inhibits the reaction [TGFB1 protein results in increased secretion of VEGFA protein] (PMID 16598785)
- SB 203580 inhibits the reaction [Vehicle Emissions results in increased expression of TGFB1 mRNA] (PMID 12649123)
- SB 203580 inhibits the reaction [fenvalerate results in decreased expression of TH protein] (PMID 31734597)
- SB 203580 inhibits the reaction [sodium arsenite results in increased phosphorylation of and results in increased activity of TH protein] (PMID 9288946)
- SB 203580 inhibits the reaction [lead acetate results in increased expression of TNF protein] (PMID 22728154)
- SB 203580 inhibits the reaction [Lipopolysaccharides results in increased expression of TNF protein] (PMID 12608646)
- SB 203580 inhibits the reaction [Particulate Matter results in increased expression of TNF mRNA] (PMID 31199065)
- SB 203580 inhibits the reaction [Resveratrol results in decreased expression of TNF protein] (PMID 21192278)
- SB 203580 inhibits the reaction [dibenzo(a,l)pyrene results in increased phosphorylation of TP53 protein] (PMID 16005925)
- SB 203580 inhibits the reaction [GR 73632 results in increased phosphorylation of TRPV1 protein] (PMID 18809416)
- SB 203580 inhibits the reaction [Calcitriol results in increased secretion of VEGFA protein] (PMID 16598785)
- SB 203580 inhibits the reaction [Oxygen deficiency results in increased phosphorylation of and results in increased activity of XDH protein] (PMID 11278616)
- SB 203580 inhibits the reaction [Silicon Dioxide results in increased expression of ZC3H12A protein] (PMID 26865670)

Effects on cell and tissue processes:
- [pyrazolanthrone co-treated with SB 203580 co-treated with 2-(2-amino-3-methoxyphenyl)-4H-1-benzopyran-4-one] inhibits the reaction [Quercetin results in increased alkaline phosphatase activity], in Mesenchymal Stem Cells, Cells, Cultured (PMID 26136938)
- SB 203580 inhibits the reaction [Quercetin results in increased alkaline phosphatase activity], in Mesenchymal Stem Cells, Cells, Cultured (PMID 26136938)
- SB 203580 inhibits the reaction [thallium nitrate analog results in increased apoptotic nuclear changes], in PC12 Cells (PMID 27412756)
- SB 203580 inhibits the reaction [thallium nitrate results in increased apoptotic nuclear changes], in PC12 Cells (PMID 27412756)
- SB 203580 inhibits the reaction [Bromocriptine results in increased apoptotic process], in Pituitary Gland, Cell Line, Tumor (PMID 10819748)
- SB 203580 inhibits the reaction [cadmium acetate results in increased apoptotic process], in Kidney, Epithelial Cells, Cell Line (PMID 29870746)
- SB 203580 inhibits the reaction [Cadmium results in increased apoptotic process], in Osteoblasts, Cells, Cultured (PMID 25643798)
- SB 203580 inhibits the reaction [Cadmium results in increased apoptotic process], in Liver, Fibroblasts, Cell Line (PMID 23577223)
- SB 203580 inhibits the reaction [Cocaine results in increased apoptotic process], in Fetus, Myocytes, Cardiac, Cells, Cultured (PMID 15365088)
- SB 203580 inhibits the reaction [Potassium deficiency results in increased apoptotic process], in Cerebellar Cortex, Neurons (PMID 11750908)
- SB 203580 results in decreased apoptotic process, in Cerebellum, Neurons, Cells, Cultured (PMID 15569265)
- SB 203580 inhibits the reaction [[Paraquat results in increased abundance of Reactive Oxygen Species] which results in increased astrocyte activation], in Astrocytes, Cells, Cultured (PMID 24376630)
- [pyrazolanthrone co-treated with SB 203580] inhibits the reaction [Aminolevulinic Acid analog results in increased autophagy], in PC12 Cells (PMID 20426806)
- [pyrazolanthrone co-treated with SB 203580] inhibits the reaction [Aminolevulinic Acid analog results in increased autophagy], in Lung, Cell Line, Tumor (PMID 20426806)
- SB 203580 inhibits the reaction [Aminolevulinic Acid analog results in increased autophagy], in PC12 Cells (PMID 20426806)
- SB 203580 inhibits the reaction [bisphenol A promotes the reaction [Glutamic Acid results in increased calcium ion import]], in Hippocampus, Neurons, Cells, Cultured, Intracellular Space (PMID 30707916)
- SB 203580 inhibits the reaction [Asbestos, Crocidolite results in increased cell death], in Pleura, Epithelial Cells, Cell Line (PMID 14617514)
- SB 203580 results in increased cell death, in Pleura, Epithelial Cells, Cell Line (PMID 14617514)
- SB 203580 inhibits the reaction [Bmk NT1 toxin, Buthus martensii Karsch results in decreased cell growth], in Cerebrum, Neurons, Cells, Cultured (PMID 30940546)
- SB 203580 inhibits the reaction [Doxorubicin results in decreased cell growth], in Myocytes, Cardiac, Cell Line (PMID 30928397)
- SB 203580 inhibits the reaction [decamethrin results in decreased cell population proliferation], in PC12 Cells (PMID 26588882)
- SB 203580 inhibits the reaction [fisetin inhibits the reaction [cobaltous chloride results in decreased cell population proliferation]], in PC12 Cells (PMID 25428606)
- SB 203580 results in decreased cellular response to electrical stimulus, in Cerebral Cortex, Microglia, Cells, Cultured (PMID 26688329)
- [SB 203580 results in decreased cellular response to electrical stimulus] which results in decreased abundance of Nitric Oxide, in Cerebral Cortex, Microglia, Cells, Cultured (PMID 26688329)
- [SB 203580 results in decreased cellular response to electrical stimulus] which results in decreased expression of IL10 protein, in Cerebral Cortex, Microglia, Cells, Cultured (PMID 26688329)
- [SB 203580 results in decreased cellular response to electrical stimulus] which results in increased expression of IL1B protein, in Cerebral Cortex, Microglia, Cells, Cultured (PMID 26688329)
- [SB 203580 results in decreased cellular response to electrical stimulus] which results in increased expression of TNF protein, in Cerebral Cortex, Microglia, Cells, Cultured (PMID 26688329)
- SB 203580 results in decreased cellular response to magnetism, in Cerebral Cortex, Microglia, Cells, Cultured (PMID 26688329)
- [SB 203580 results in decreased cellular response to magnetism] which results in decreased abundance of Nitric Oxide, in Cerebral Cortex, Microglia, Cells, Cultured (PMID 26688329)
- [SB 203580 results in decreased cellular response to magnetism] which results in decreased expression of IL10 protein, in Cerebral Cortex, Microglia, Cells, Cultured (PMID 26688329)
- [SB 203580 results in decreased cellular response to magnetism] which results in increased expression of IL1B protein, in Cerebral Cortex, Microglia, Cells, Cultured (PMID 26688329)
- [SB 203580 results in decreased cellular response to magnetism] which results in increased expression of TNF protein, in Cerebral Cortex, Microglia, Cells, Cultured (PMID 26688329)
- SB 203580 inhibits the reaction [Sodium Glutamate results in increased chromatin organization], in Cerebral Cortex, Cells, Cell Nucleus (PMID 15139026)
- SB 203580 inhibits the reaction [tricarbonyldichlororuthenium (II) dimer inhibits the reaction [Ethanol results in decreased glutathione biosynthetic process]], in Hepatocytes, Cells, Cultured (PMID 23994557)
- SB 203580 inhibits the reaction [Vitamin A results in increased MAP kinase activity], in Sertoli Cells (PMID 21807062)
- SB 203580 inhibits the reaction [Dietary Fats affects multicellular organism aging], in Serum (PMID 30240538)
- SB 203580 inhibits the reaction [[Dietary Fats affects multicellular organism aging] which results in increased expression of GATA4 protein modified form], in Myocytes, Cardiac (PMID 30240538)
- SB 203580 inhibits the reaction [[Dietary Fats affects multicellular organism aging] which results in increased positive regulation of p38MAPK cascade], in Serum (PMID 30240538)
- SB 203580 inhibits the reaction [Particulate Matter promotes the reaction [Carbachol results in increased muscle contraction]], in Bronchi (PMID 26916448)
- SB 203580 inhibits the reaction [osthol inhibits the reaction [Antineoplastic Agents, Immunological results in increased negative regulation of autophagy]], in Embryo, Mammalian, Heart, Myocardium, Myoblasts, Cardiac (PMID 37769856)
- SB 203580 inhibits the reaction [PNOC protein results in decreased neuron projection arborization], in Embryo, Mammalian, Mesencephalon, Dopaminergic Neurons, Cells, Cultured (PMID 26687234)
- SB 203580 inhibits the reaction [PNOC protein results in decreased neuron projection extension], in Embryo, Mammalian, Mesencephalon, Dopaminergic Neurons, Cells, Cultured (PMID 26687234)
- SB 203580 inhibits the reaction [cobaltous chloride results in increased nitric oxide biosynthetic process], in PC12 Cells (PMID 23624824)
- SB 203580 results in decreased p38MAPK cascade, in Intra-Abdominal Fat (PMID 24412557)
- SB 203580 results in decreased p38MAPK cascade, in Myocytes, Cardiac, Cells, Cultured (PMID 25136830)
- [SB 203580 results in decreased p38MAPK cascade] inhibits the reaction [EDN1 protein results in increased expression of NPPB mRNA], in Myocytes, Cardiac, Cells, Cultured (PMID 25136830)
- SB 203580 results in increased p38MAPK cascade, in Astrocytes (PMID 28087833)
- SB 203580 affects positive regulation of adiponectin secretion, in Intra-Abdominal Fat (PMID 24412557)
- SB 203580 inhibits the reaction [Arsenic Trioxide results in increased positive regulation of apoptotic process], in Heart Ventricles, Myocytes, Cardiac, Cell Line (PMID 28391263)
- SB 203580 inhibits the reaction [osthol inhibits the reaction [Antineoplastic Agents, Immunological results in increased positive regulation of apoptotic process]], in Embryo, Mammalian, Heart, Myocardium, Myoblasts, Cardiac (PMID 37769856)
- SB 203580 inhibits the reaction [sodium arsenite results in increased positive regulation of apoptotic process], in Cerebellar Cortex, Neurons, Cells, Cultured (PMID 24357338)
- SB 203580 inhibits the reaction [Hydrogen Peroxide results in increased positive regulation of cell death], in PC12 Cells (PMID 16362428)
- SB 203580 inhibits the reaction [bisphenol A results in increased positive regulation of dendritic spine development], in Hippocampus, Neurons, Cells, Cultured (PMID 29278848)
- SB 203580 inhibits the reaction [Dihydrotestosterone results in increased positive regulation of dendritic spine development], in Hippocampus, Neurons, Cells, Cultured (PMID 29278848)
- SB 203580 inhibits the reaction [bisphenol A results in increased positive regulation of long-term synaptic potentiation], in Hippocampus, Neurons, Cells, Cultured (PMID 29278848)
- SB 203580 inhibits the reaction [Arsenic Trioxide results in increased positive regulation of p38MAPK cascade], in Heart Ventricles, Myocytes, Cardiac, Cell Line (PMID 28391263)
- SB 203580 inhibits the reaction [Hydrogen Peroxide results in increased positive regulation of reactive oxygen species biosynthetic process], in PC12 Cells (PMID 16362428)
- SB 203580 inhibits the reaction [osthol inhibits the reaction [Antineoplastic Agents, Immunological results in increased positive regulation of reactive oxygen species biosynthetic process]], in Embryo, Mammalian, Heart, Myocardium, Myoblasts, Cardiac (PMID 37769856)
- SB 203580 inhibits the reaction [bisphenol A results in increased positive regulation of synapse assembly], in Hippocampus, Neurons, Cells, Cultured (PMID 29278848)
- SB 203580 inhibits the reaction [Dihydrotestosterone results in increased positive regulation of synapse assembly], in Hippocampus, Neurons, Cells, Cultured (PMID 29278848)
- SB 203580 inhibits the reaction [Smoke results in increased positive regulation of vasoconstriction], in Mesenteric Arteries (PMID 36183783)
- SB 203580 inhibits the reaction [fenvalerate results in increased protein lipidation], in PC12 Cells (PMID 31734597)
- SB 203580 inhibits the reaction [Sodium Glutamate affects regulation of cell size], in Cerebral Cortex (PMID 15139026)
- SB 203580 inhibits the reaction [tricarbonyldichlororuthenium (II) dimer inhibits the reaction [Ethanol results in decreased superoxide dismutase activity]], in Hepatocytes, Cells, Cultured (PMID 23994557)
- SB 203580 inhibits the reaction [nickel sulfate results in decreased testosterone biosynthetic process], in Leydig Cells, Cells, Cultured (PMID 29567110)
- SB 203580 inhibits the reaction [Sodium Glutamate results in increased vacuole organization], in Cerebral Cortex, Cells, Cytoplasm (PMID 15139026)
- SB 203580 inhibits the reaction [Cyclosporine promotes the reaction [sarafotoxins s6 results in increased vascular associated smooth muscle contraction]], in Mesenteric Arteries (PMID 25772258)
- SB 203580 inhibits the reaction [Particulate Matter promotes the reaction [Serotonin results in increased vasoconstriction]], in Mesenteric Arteries (PMID 31199065)
- SB 203580 inhibits the reaction [Sorafenib promotes the reaction [sarafotoxins s6 results in increased vasoconstriction]], in Mesenteric Arteries (PMID 33503445)
